STOML1 (Homo sapiens): relations recorded in Comparative Toxicogenomics Database
Gene-to-gene relations here were derived automatically, often by joining two papers through a shared chemical. They need not mean that one gene acts on the other.

STOML1 has its expression controlled by INS [PMID 28628672].
STOML1 is affected by 3-isobutyl-1-methyl-7H-xanthine [PMID 28628672]; N(alpha)-methyl-L-tryptophan [PMID 31054353]; Vitamin E [PMID 19244175]; aristolochic acid A [PMID 33212167]; atrazine [PMID 22378314]; benzo[a]pyrene [PMID 27901495]; benzo[e]pyrene [PMID 30157460]; bis(2-ethylhexyl) phthalate [PMID 31163220]; bisphenol A [PMID 28628672]; bisphenol F [PMID 28628672]; calcitriol [PMID 16002434]; dexamethasone [PMID 28628672]; formaldehyde [PMID 23649840]; indometacin [PMID 28628672]; lead(0) [PMID 28903495]; methapyrilene [PMID 30157460]; methyl methanesulfonate [PMID 23649840, 26011545]; methylmercury chloride [PMID 28001369]; sodium arsenite [PMID 29361514, 34032870]; sunitinib [PMID 31533062]; valproic acid [PMID 17292431, 23179753, 25979313, 29154799]; zoledronic acid [PMID 24714768].